# 3-methyl-5-oxo-2,5-dihydrofuran-2-acetate delta3-delat2-isomerase
KEGG reaction R09225

Equation:
3-Methylmuconolactone <=> 4-Methyl-3-oxoadipate-enol-lactone

Compounds:
- 3-Methylmuconolactone (C04558, C7H8O4)
- 4-Methyl-3-oxoadipate-enol-lactone (C18311, C7H8O4)

Substrate-product pairs:
- 3-Methylmuconolactone / 4-Methyl-3-oxoadipate-enol-lactone (RC02503)

Pathways:
- Toluene degradation (map00623)
- Microbial metabolism in diverse environments (map01120)
- Degradation of aromatic compounds (map01220)

Enzymes:
- (EC 5.3.3.-)
- (EC 5.5.1.-)

Comment:
- methylmuconolactone isomerase
